Organism: Homo sapiens

Components:
- TRAF3IP2 (E3 ubiquitin ligase TRAF3IP2, UniProt O43734)
- IL17RC (Interleukin-17 receptor C, UniProt Q8NAC3), 2 copies
- IL17RA (Interleukin-17 receptor A, UniProt Q96F46), 2 copies
- IL17F (Interleukin-17F, UniProt Q96PD4), 4 copies

Disease: Chronic mucocutaneous candidiasis [CMC, MONDO:0015279, MONDO:0014642]. Rare mutations in IL-17 signalling genes (IL17RA, IL17RC, ACT1) are associated with CMC.; Autoimmune polyendocrine syndrome type 1 (AIRE defficiency [MONDO:0009411]) or APECED syndrome, is a genetic disease that manifests in childhood or early adolescence with a combination of chronic mucocutaneous candidiasis, hypoparathyroidism and autoimmune adrenal failure. AIRE deficiency is associated with high-titer neutralizing antibodies to TH17 cell cytokines (IL-17A, IL-17F and/or IL22).
Comment: TRAF3IP2 stoichiometry is not defined because the exact number of molecules associated with IL17RA/IL17RC in unclear (PMID:32696476, Fig. 6G).
EC: 2.3.2.27
PDB structures: 3JVF, 6HG4, 6HG9
Evidence: biological system reconstruction evidence based on inference from background scientific knowledge used in manual assertion (ECO:0005547)
References: PMID 19838198, PMID 23023676, PMID 28254169, PMID 31745337, PMID 34863654, PMID 36260993

Complex: Interleukin-17F receptor-ligand complex
Complex Portal accession: CPX-9202
Also called: Cytokine ML-1-IL17RA-IL17RC-TRAF3IP2 complex; IL-17 signalosome; IL17F-IL17RA-IL17RC-ACT1 complex

Pro-inflammatory cytokine receptor which plays a key role in both adaptive and innate immunity. TRAF3IP2 polyubiquitinates TRAF6 (Q9Y4K3) leading to the recruitment of downstream molecules and the activation of NF-KB and the mitogen-activated protein kinase (MAPK) pathways. Expressed by CD4+ type 17 helper cells and Tc17 cells, IL17 is also produced by several innate immune cells. IL17RA is the common subunit for all of the IL17 receptors and IL17F signalling is moderated by the restricted expression of IL17RC to non-hematopoietic epithelial and mesenchymal cells. Unrestrained IL17 signalling is associated with autoimmune diseases and cancer progression, but it is also crucial for protection from fungal and bacterial infections, including the commensal Candida albicans and Klebsiella pneumoniae. IL17 is also thought to play a dominant protective role in maintaining intestinal barrier integrity.

Properties: The IL17F homodimer is flanked by one IL17RA and one IL17RC subunit. Binding of the cytokine results in structural changes to the amino-terminal fibronectin type-III domain (D1) of IL17RA enabling dimerization through the formation of a sizable IL17RA-IL17RA interface. Initiation of IL17F dependent signalling requires the binding of the TRAF3IP2 adaptor molecule to IL17RA and IL17RC via the SEFIR domain present in those proteins. The exact stoichiometry of the TRAF3IP2 association is not known, but is approximated to six.

Gene Ontology: plasma membrane (GO:0005886); interleukin-17 receptor activity (GO:0030368); protein K63-linked ubiquitination (GO:0070534); T-helper 17 type immune response (GO:0072538); interleukin-17-mediated signaling pathway (GO:0097400)